Data on one enzyme class from the literature (BRENDA) (part 2 of 2)
Reaction: 4a-hydroxytetrahydrobiopterin = 6,7-dihydrobiopterin + H2O

Pribat, A.; Noiriel, A.; Morse, A.M.; Davis, J.M.; Fouquet, R.; Loizeau, K.; Ravanel, S.; Frank, W.; Haas, R.; Reski, R.; Bedair, M.; Sumner, L.W.; Hanson, A.D. Nonflowering plants possess a unique folate-dependent phenylalanine hydroxylase that is localized in chloroplasts (2010), Plant Cell, 22, 3410-3422.
Organisms: Physcomitrium patens, Pinus taeda
Function: physiological function (pterin-4a-carbinolamine dehydratase regenerates the tetrahydropterin-dependent aromatic amino acid hydroxylase, AAH, tetrahydropterin cofactor from 4a-carbinolamine) [Physcomitrium patens, Pinus taeda]
Localisation: chloroplast (co-localization and complex formation with aromatic amino acid hydroxylase, AAH, overview) [Physcomitrium patens, Pinus taeda]
Cloning: targeting of full-length GFP-tagged PCD sequence to chloroplasts in Arabidopsis thaliana mesophyll protoplasts [Physcomitrium patens, Pinus taeda]

Hara, R.; Kino, K. Enhanced synthesis of 5-hydroxy-L-tryptophan through tetrahydropterin regeneration (2013), AMB Express, 3, 70.
Organisms: Pseudomonas syringae
Cloning: expression in recombinant Escherichia coli strain BL21(DE3) tnaA-, co-expression with Chromobacterium violaceum L-phenylalanine 4-hydroxylase mutant L101Y-W180F, Escherichia coli dihydropteridine reductase, and Bacillus subtilis glucose dehydrogenase genes for installation of 5-hydroxy-L-tryptophan biosynthesis in the recombinant Escherichia coli strain, method optimization and development of a cofactor regeneration system for L-tryptophan hydroxylation for enhanced synthesis of 5-hydroxy-L-tryptophan

Li, W.; Gong, M.; Shu, R.; Li, X.; Gao, J.; Meng, Y. Molecular and enzymatic characterization of two enzymes BmPCD and BmDHPR involving in the regeneration pathway of tetrahydrobiopterin from the silkworm Bombyx mori (2015), Comp. Biochem. Physiol. B, 186, 20-27 .
Organisms: Bombyx mori
Natural substrates and products: (6R)-6-(L-erythro-1,2-dihydroxypropyl)-5,6,7,8-tetrahydro-4a-hydroxypterin -> (6R)-6-(L-erythro-1,2-dihydroxypropyl)-7,8-dihydro-6H-pterin + H2O
Function: malfunction (in mutant phenotype lemon, the expression of BmDhpr is activated in the brain and sexual glands while BmPcd is expressed in a wider special pattern when the de novo pathway of BH4 is missing); metabolism (pterin-4a-carbinolamine dehydratase (PCD, BmPcd) and dihydropteridine reductase (DHPR, BmDhpr) might normally act in the regeneration pathway of Bombyx mori); physiological function (the regeneration pathway (RPB) of tetrahydrobiopterin (BH4), an essential cofactor of aromatic amino acid hydroxylases and nitric oxide synthase playing a key role in many biological processes, in Bombyx mori. The enzyme is involved in the insect BH4 biosynthetic networks, overview)
Source tissue: brain; imago; larva (third, forth, and fifth instar); PCD enzyme transcription profiles in different strains, expression analysis, overview. BmPcd is expressed almost throughout the whole life cycle; ovariotestis; pupa (high expression level)
Cloning: PCD sequence comparisons and phylogenetic tree, enzyme expression analysis

Feiz, L.; Williams-Carrier, R.; Belcher, S.; Montano, M.; Barkan, A.; Stern, D.B. A protein with an inactive pterin-4a-carbinolamine dehydratase domain is required for Rubisco biogenesis in plants (2014), Plant J., 80, 862-869 .
Organisms: Zea mays
Function: malfunction (a Mu transposon insertion in the Zea mays (maize) gene encoding a chloroplast dimerization co-factor of hepatocyte nuclear factor 1 (DCoH)/pterin-4a-carbinolamine dehydratases (PCD)-like protein is the causative mutation in a seedling-lethal, Rubisco-deficient mutant named Rubisco accumulation factor 2 (raf2-1). In raf2 mutants newly synthesized Rubisco large subunit accumulates in a high-molecular weight complex, the formation of which requires a specific chaperonin 60-kDa isoform. raf2 Mutant phenotype, overview); physiological function (the maize gene Rubisco accumulation factor 2 (raf2) is required for Rubisco biogenesis. RAF2 is conserved among photosynthetic eukaryotes and is related to a mitochondrial protein: dimerization co-factor of hepatocyte nuclear factor 1 (DCoH)/pterin-4a-carbinolamine dehydratases (PCD)-like protein. The pterin-4a-carbinolamine dehydratases (PCD)-like protein RAF2 lacks PCD activity acquires a chloroplast-specific domain. Effect of RAF2 on the accumulation of rbcL and rbcs transcripts is investigated by gel blot analysis of total seedling leaf RNA from wild-type and raf2 mutants)
Variants: raf2 mutant phenotype, overview
Cloning: gene 100277322, the raf2 locus corresponds to GRMZM2G139123, an intron-less locus on chromosome 1

Enzyme: EC 4.2.1.96: 4a-hydroxytetrahydrobiopterin dehydratase.
Pribat 2010b, Names used: PCD [Physcomitrium patens, Pinus taeda]; Pterin-4a-carbinolamine dehydratase [Physcomitrium patens, Pinus taeda]
Hara 2013, Protein: PSPPH_3532 (Q48G05)
Hara 2013, Names used: PCD; Pterin-4alpha-carbinolamine dehydratase
Li 2015, Names used: PCD; Pterin-4a-carbinolamine dehydratase
Feiz 2014, Protein: B6TSX9
Feiz 2014, Names used: 4-alpha-hydroxytetrahydrobiopterin dehydratase (UniProt); PCD; Pterin-4a-carbinolamine dehydratase